Text mining of the figure suggests these Homo sapiens genes: BAMBI, TLR4, EGFR, LYN, RHOA, MYD88, FYN, TRAF6, SMAD4, PTEN

Caption: TLR4 signaling in response to ligand binding, either directly to the TLR or through cooperative interactions with various coreceptors, mobilizes two major core parallel pathways, resulting in the activation of the transcription factor NF-κB and the p38/JNK MAP kinases via the upstream intermediate MyD88. The collateral or noncanonical pathways that impact TLR4 signaling outcomes involve several Src family kinases, transactivation of the EGFR (and downstream signaling intermediates), integrins, and the caveolin-1/FAK/RhoA/Rock/PTEN axis, as well as the canonical SMAD-dependent TGF-β pathway. The complex interactions among these diverse, although inter-related, pathways positively and negatively regulate the outcome of TLR4 signaling (detailed in this review). The available data suggest that while Akt activation may attenuate the amplitude and duration of the inflammatory response following TLR4 signaling, TGF-β1 regulation of RhoA/ROCK signaling controls PTEN activity that, in turn, affects SMAD2/3 transcription of the profibrotic genes (e.g., PAI-1, CTGF) through the SMAD phosphatase PPM1A. Akt, protein kinase B; CTGF, connective tissue growth factor; ECM, extracellular matrix; EGFR, epidermal growth factor receptor; PAI-1, plasminogen activator inhibitor-1; PTEN, phosphatase and tensin homolog; ROCK, rho-associated, coiled-coil-containing protein kinase; SMAD, Sma+mothers against decapentaplegic; TGF-β, transforming growth factor-β; TLR4, toll-like receptor 4.
Paper: Integration of Canonical and Noncanonical Pathways in TLR4 Signaling: Complex Regulation of the Wound Repair Program. Paula J. McKeown-Longo, et al. Adv Wound Care (New Rochelle). 2017 Oct 1;6(10):320-329. PMC5649420, Figure 2.
Pathway figure: Integration of Canonical and Noncanonical Pathways in TLR4 Signaling: Complex Regulation of the Wound Repair Program
